3-(4-(morpholin-4-yl)-7H-pyrrolo(2,3-d)pyrimidin-5-yl)benzonitrile
Homo sapiens, Comparative Toxicogenomics Database, MeSH C000597233

3-(4-(morpholin-4-yl)-7H-pyrrolo(2,3-d)pyrimidin-5-yl)benzonitrile results in decreased activity of protein:
- LRRK2 (PMID 34897981)

Interactions in context:
- 3-(4-(morpholin-4-yl)-7H-pyrrolo(2,3-d)pyrimidin-5-yl)benzonitrile inhibits the reaction [[Paraquat co-treated with Maneb] results in increased expression of BBC3 protein] (PMID 34897981)
- 3-(4-(morpholin-4-yl)-7H-pyrrolo(2,3-d)pyrimidin-5-yl)benzonitrile inhibits the reaction [[Paraquat co-treated with Maneb] results in increased expression of CASP3 protein modified form] (PMID 34897981)
- 3-(4-(morpholin-4-yl)-7H-pyrrolo(2,3-d)pyrimidin-5-yl)benzonitrile inhibits the reaction [[Paraquat co-treated with Maneb] results in increased phosphorylation of LRRK2 protein] (PMID 34897981)
- 3-(4-(morpholin-4-yl)-7H-pyrrolo(2,3-d)pyrimidin-5-yl)benzonitrile inhibits the reaction [[Paraquat co-treated with Maneb] results in increased oxidation of PARK7 protein] (PMID 34897981)

Effects on cell and tissue processes:
- 3-(4-(morpholin-4-yl)-7H-pyrrolo(2,3-d)pyrimidin-5-yl)benzonitrile inhibits the reaction [2-tert-butylhydroquinone results in decreased cellular metabolic process], in Neurons, Cell Line, Tumor (PMID 31311324)
- 3-(4-(morpholin-4-yl)-7H-pyrrolo(2,3-d)pyrimidin-5-yl)benzonitrile inhibits the reaction [Paraquat results in decreased cellular metabolic process], in HEK293 Cells (PMID 31311324)
- 3-(4-(morpholin-4-yl)-7H-pyrrolo(2,3-d)pyrimidin-5-yl)benzonitrile inhibits the reaction [Paraquat results in decreased cellular metabolic process], in Neurons, Cell Line, Tumor (PMID 31311324)
- 3-(4-(morpholin-4-yl)-7H-pyrrolo(2,3-d)pyrimidin-5-yl)benzonitrile inhibits the reaction [[Paraquat co-treated with Maneb] inhibits the reaction [Dopamine results in increased positive regulation of cytosolic calcium ion concentration]], in Mesenchymal Stem Cells, Neurons (PMID 34897981)
- 3-(4-(morpholin-4-yl)-7H-pyrrolo(2,3-d)pyrimidin-5-yl)benzonitrile promotes the reaction [Dopamine results in increased positive regulation of cytosolic calcium ion concentration], in Mesenchymal Stem Cells, Neurons (PMID 34897981)
